One subsystem of OptFlux repository model iBT721, a genome-scale metabolic model of Lactiplantibacillus plantarum WCFS1: 1 reaction and 1 gene.

1. D lactate dehydrogenase, EC 1.1.1.28
   D Lactate + Nicotinamide adenine dinucleotide <-> H + Nicotinamide adenine dinucleotide reduced + Pyruvate  (cytosol)
   Genes: lp_2057

Subsystem: Pyruvate metabolism